Text mining of the figure suggests these Homo sapiens genes: SIRT3, IDH2, CAT

Caption: Under oxidative stress environment, mitochondrial function was impaired and excessive ROS production occurred, which further incurred damage to the mitochondria, leading to stress-induced apoptosis. Moreover, mitochondrial dysfunction leads to a decrease in NAD+ levels, which inhibits mitochondrial energy synthesis and Sirt3-mediated deacetylation of related proteins. Overexpression of NMNAT3 increases NAD+ remedial synthesis, promotes Sirt3-mediated deacetylation of mitochondria-related proteins, and increases mitochondrial energy synthesis and activation of antioxidant enzymes. Finally, it can improve the function of mitochondria and eliminate excessive ROS production, thereby inhibiting cellular stress-induced apoptosis.
Paper: Overexpression of NMNAT3 improves mitochondrial function and enhances antioxidative stress capacity of bone marrow mesenchymal stem cells via the NAD+-Sirt3 pathway. Tao Wang, et al. Biosci Rep. 2022 Jan 28;42(1):BSR20211005. PMC8762348, F5
Pathway figure: NMNAT3 regulating NAD+ in BMSCs to improve mitochondrial function and inhibit cell stress-induced apoptosis
